Functional roles, each with the reactions it catalyses.

Ribulose bisphosphate carboxylase large chain (EC 4.1.1.39)
  rxn00018: H2O + CO2 + D-Ribulose 1,5-bisphosphate <=> 2 H+ + 2 3-Phosphoglycerate
Ribulose bisphosphate carboxylase small chain (EC 4.1.1.39)
  rxn00018: H2O + CO2 + D-Ribulose 1,5-bisphosphate <=> 2 H+ + 2 3-Phosphoglycerate

Name of this SEED subsystem: Carboxysome FM working copy
Class: Experimental Subsystems